EC 3.4.17.19: carboxypeptidase Taq

Other names: carboxypeptidase 1
Class: Hydrolases (EC 3.-.-.-) > Acting on peptide bonds (peptidases) (EC 3.4.-.-) > Metallocarboxypeptidases (EC 3.4.17.-)
Reaction catalysed:
- Release of a C-terminal amino acid with broad specificity, except for -Pro
Comments:
- Most active at 80 degrees Celsius.
- Belongs to peptidase family M32.
Cofactors recorded on its proteins: Zn(2+) (3), Co(2+) (2), Mn(2+) (1)

Swiss-Prot proteins (4 in 4 organisms):
- Bacillus subtilis (strain 168): ypwA (P50848)
- Pyrococcus furiosus (strain ATCC 43587 / DSM 3638 / JCM 8422 / Vc1): PF0456 (Q8U3L0)
- Thermus aquaticus: P42663
- Thermus thermophilus (strain ATCC 27634 / DSM 579 / HB8): TTHA0270 (Q5SLM3)
